HTR3B
Type: protein
Organism: Homo sapiens
Identifier: O95264
Protein name: 5-hydroxytryptamine receptor 3B

Curated causal relations that act on it:
1. serotonin (small molecule) up-regulates the activity of HTR3B by chemical activation.
  Evidence (PMID 25601315; Homo sapiens, neuron): Serotonin or 5-hydroxytryptamine (5-HT) remains one of the most widely studied chemical messengers. Serotonin produces a myriad of physiological effects in humans, mediated through 14 distinct receptor subtypes, of which 13 are G protein coupled receptors (GPCRs), and one ligand-gated cation channel